# Pde11a (phosphodiesterase 11A)

Organism: Mus musculus
Source: PhosphoSitePlus regulatory sites

Modified sites with a known effect (3):
- S117 phosphorylation: GSLQRRAsQKELRKS | function: intracellular localization | PMID 38132157
- S124 phosphorylation: SQKELRKsFARSKAI | function: intracellular localization | PMID 38132157
- S162 phosphorylation: RALLRKAsSLPPTTA | function: intracellular localization | PMID 38132157

Protein type: EC 3.1.4.17; EC 3.1.4.35; Mitochondrial; Nucleotide Metabolism - purine; Phosphodiesterase
UniProt: P0C1Q2
